MNXR183031: reaction in the MetaNetX namespace

Reaction: UDP-N-acetyl-alpha-D-galactosamine (MNXM1100890) + a globoside Gb4Cer (d18:1(4E)) (MNXM1104521) = UDP (MNXM1102128) + IV3GalNAca-Gb4Cer (MNXM527582)
Not balanced or not checked.
Compounds:
- UDP-N-acetyl-alpha-D-galactosamine (MNXM1100890; chebi:67138), C17H25N3O17P2, charge -2, SMILES CC(=O)N[C@H]1[C@@H](OP(=O)([O-])OP(=O)([O-])OC[C@H]2O[C@@H](N3C=CC(=O)NC3=O)[C@H](O)[C@@H]2O)O[C@H](CO)[C@H](O)[C@@H]1O
- a globoside Gb4Cer (d18:1(4E)) (MNXM1104521; chebi:18259), C45H79N2O23*, charge 0, SMILES [*]C(=O)N[C@@H](CO[C@@H]1O[C@H](CO)[C@@H](O[C@@H]2O[C@H](CO)[C@H](O[C@H]3O[C@H](CO)[C@H](O)[C@H](O[C@@H]4O[C@H](CO)[C@H](O)[C@H](O)[C@H]4NC(C)=O)[C@H]3O)[C@H](O)[C@H]2O)[C@H](O)[C@H]1O)[C@H](O)/C=C/CCCCCCCCCCCCC
- UDP (MNXM1102128; chebi:58223), C9H11N2O12P2, charge -3, SMILES O=C1C=CN([C@@H]2O[C@H](COP(=O)([O-])OP(=O)([O-])[O-])[C@@H](O)[C@H]2O)C(=O)N1
- IV3GalNAca-Gb4Cer (MNXM527582; seedM:cpd21578)

The same reaction in each source database:
- ModelSEED rxn39562: UDP-N-acetyl-D-galactosamine + Globoside = UDP + IV3GalNAca-Gb4Cer
